Reaction: Atorvastatin-acid (MNXM1368376) = atorvastatin lactone (MNXM744660) + H2O (WATER)
Mass and charge balanced.
Compounds:
- Atorvastatin-acid (MNXM1368376; biggM:atvacid), C33H35FN2O5, charge 0, SMILES CC(C)C1=C(C(=O)NC2=CC=CC=C2)C(C2=CC=CC=C2)=C(C2=CC=C(F)C=C2)N1CCC(O)CC(O)CC(=O)O
- atorvastatin lactone (MNXM744660; chebi:233896), C33H33FN2O4, charge 0, SMILES CC(C)C1=C(C(=O)NC2=CC=CC=C2)C(C2=CC=CC=C2)=C(C2=CC=C(F)C=C2)N1CC[C@@H]1C[C@@H](O)CC(=O)O1
- H2O (WATER; mnx:WATER), H2O, charge 0, SMILES [H]O[H]

The same reaction in each source database:
- BiGG: H+ + Atorvastatin-acid = H2O H2O + Atorvastatin-lactone
- VMH: Water + atorvastatin-lactone => h + atorvastatin-acid

Names: Conversion of lactone to acid form of atorvastatin in hepatocytes

Source identifiers: BiGG ATVACIDhc, VMH ATVACIDhc
MetaNetX MNXR154824
